Reaction: H2O + cdc2k-P <-> Phosphate + cdc2k (SABIO-RK)

Opisthokonta: phosphoprotein phosphatase (EC 3.1.3.16), cdc2 (P04551). Source: Modeling the cell division cycle: cdc2 and cyclin interactions (PMID 1831270).
  - H2O + cdc2k-P => Phosphate + cdc2k